# Homoserine O-succinyltransferase (gene METAS, UniProt Q5PKY6, HMDBP14003); also called HST, Homoserine transsuccinylase, HTS

Organism: Salmonella enterica subsp. enterica serovar Paratyphi A str. ATCC 9150
EC: 2.3.1.46
Specific function: Transfers a succinyl group from succinyl-CoA to L-homoserine, forming succinyl-L-homoserine.
Domains: HTS (PF04204)

## Associated metabolites
O-Succinyl-L-homoserine

## Pathways
Biosynthesis of amino acids (map01230); Biosynthesis of secondary metabolites (map01110); Cysteine and methionine metabolism (map00270); L-methionine biosynthesis via de novo pathway; Sulfur metabolism (map00920)

## Gene Ontology
Biological process: L-methionine biosynthetic process from homoserine via O-succinyl-L-homoserine and cystathionine
Cellular component: cytoplasm
Molecular function: homoserine O-succinyltransferase activity; homoserine O-acetyltransferase activity

## References
PMID 15531882